# Collagenase clostridium histolyticum (USAN)
KEGG drug D09596
Also called: Collagenase (Clostridium histolyticum) (JAN); Collagenase clostridium histolyticum-aaes; Collagenase santyl (TN); Qwo (TN); Xiaflex (TN)

## Properties
* Source: Hathewaya histolytica (Clostridium histolyticum)

## Efficacy
* Collagen hydrolysis, Debriding ointment

## Classification
* Anatomical Therapeutic Chemical (ATC) classification > M MUSCULO-SKELETAL SYSTEM > M09 OTHER DRUGS FOR DISORDERS OF THE MUSCULO-SKELETAL SYSTEM > M09A OTHER DRUGS FOR DISORDERS OF THE MUSCULO-SKELETAL SYSTEM > M09AB Enzymes > M09AB02 Collagenase clostridium histolyticum
* USP drug classification > Dermatological Agents > Dermatological Agents, Other > Wound Care Agents > Collagenase
* USP drug classification > Dermatological Agents > Dermatological Agents, Other > Dermatological Agents, Miscellaneous > Collagenase Clostridium Histolyticum
* New drug approvals in the USA [br08319.html] > New molecular entities and new therapeutic biological products
* New drug approvals in Europe [br08329.html] > European public assessment reports (EPAR) authorised medicine
* New drug approvals in Japan [br08318.html] > Drugs with new active ingredients
* New drug approvals in the USA, Europe and Japan [br08328.html] > Approval dates by FDA, EMA and PMDA

## Comment
* Collagenase clostridium histolyticum [EC:3.4.24.3] is bacterial enzymes produced the Clostridium histolyticum.
* Treatment of Dupuytren's disease
* ATC code: M09AB02
* Product: D09596<US>

## Cross-references
* CAS: 955089-04-0 955089-06-2
* PubChem: 124490336
